Complex: AKT1-NQO2 complex
Species: Homo sapiens
Database: CORUM
Functions: inflammatory response; cell population proliferation; phosphatidylinositol 3-kinase/protein kinase B signal transduction
Cell line: CWR22Rv1
Purification: molecular sieving
Reference: PMID 24968355

Subunits (2):
- AKT1 (AKT serine/threonine kinase 1): RAC-alpha serine/threonine-protein kinase
- NQO2 (N-ribosyldihydronicotinamide:quinone dehydrogenase 2): Ribosyldihydronicotinamide dehydrogenase [quinone]
